SLC5A5 (solute carrier family 5 (sodium iodide symporter), member 5)
Signalling relations curated in SPIKE. Organism: Homo sapiens.

Upstream: PAX8 regulates (effect not stated) SLC5A5 by transcription regulation [Chun 2004, PMID 15319451]
Upstream: HHEX regulates (effect not stated) SLC5A5 by transcription regulation [Puppin 2006, PMID 16854221]